# RPLP1
Organism: Homo sapiens
Identifier: P05386
Protein name: Large ribosomal subunit protein P1

Regulation collected from pathway and interaction resources:
- Signalling regulators without a cited paper, each activates RPLP1: EIF5B, EIF6 [Wang]
- Signalling regulators without a cited paper, each acts on RPLP1: TRIM24 [PhosphoPoint]
- AR (Androgen receptor) regulates transcription of RPLP1 [HTRIdb; PMID 20610535]
- MYC (Myc proto-oncogene protein) induces transcription of RPLP1 [TFactS; PMID 11085504]
- Binding partners, no direction known: ANKRD13B [HPRD, SPIKE; PMID 16169070, 17145710]; ASCC2 [HPRD, SPIKE; PMID 16169070]; ATP5MF [HPRD, SPIKE; PMID 16169070]; BRD7 [HPRD, SPIKE; PMID 16169070]; C15orf39 [HPRD, SPIKE; PMID 16169070]; EEF1A1 [HPRD, SPIKE; PMID 16169070]; LRIF1 [HPRD, SPIKE; PMID 16169070]; MAP1LC3B [HINT, Lit-BM-17; PMID 20562859, 21900206]; MPC2 [HPRD, SPIKE; PMID 16169070, 17145710]; NSF [HPRD, SPIKE; PMID 16169070]; NUDT21 [HPRD, Lit-BM-17, SPIKE; PMID 16169070, 21900206, 16713569]; NUDT3 [HPRD, Lit-BM-17, SPIKE; PMID 16169070, 21900206]; PDCD4 [HPRD, SPIKE; PMID 12054647, 16189514]; PFDN1 [HPRD, SPIKE; PMID 16169070]; PTN [HPRD, SPIKE; PMID 16169070, 16713569]; RPA2 [HPRD, SPIKE; PMID 16169070]; RPLP0 [HINT, Wang; PMID 23636399, 33961781]; RPLP2 [HINT, HPRD, Lit-BM-17, Wang; PMID 10856704, 22135285, 23636399, 23892290]; SAT1 [HPRD, SPIKE; PMID 16169070]; XRCC6 [HPRD, SPIKE; PMID 16169070]

Intercellular roles and location: intracellular